Acetylornithine aminotransferase, mitochondrial (ARG8, YOL140W, UniProt P18544); also called ACOAT

Organism: Saccharomyces cerevisiae S288C
EC: 2.6.1.11
Location: Mitochondrion matrix
General function: Involved in transaminase activity
Specific function: N(2)-acetyl-L-ornithine + 2-oxoglutarate = N- acetyl-L-glutamate 5-semialdehyde + L-glutamate

Reactions:
gamma-Aminobutyric acid + Oxoglutaric acid <=> L-Glutamic acid + Succinic acid semialdehyde
2-Acetamido-5-oxopentanoic acid + L-Glutamic acid => Oxoglutaric acid + N-Acetylornithine

Pathways:
4-aminobutanoate degradation (PW002382); Arginine and proline metabolism (ec00330); Lysine biosynthesis (ec00300)

Metabolites:
N-Acetylornithine; Oxoglutaric acid; Succinic acid semialdehyde; N-Acetyl-L-glutamate 5-semialdehyde; L-Glutamic acid; gamma-Aminobutyric acid; 2-Acetamido-5-oxopentanoic acid

Gene Ontology:
Function: catalytic activity; transferase activity; binding; transferase activity, transferring nitrogenous groups; transaminase activity; cofactor binding; pyridoxal phosphate binding
Process: metabolic process; cellular metabolic process; cellular amino acid and derivative metabolic process; cellular amino acid metabolic process; glutamine family amino acid metabolic process; arginine metabolic process

References:
PMID 2199330, PMID 7502581, PMID 9169874, PMID 14562106